The coagulation pathway and target sites for anticoagulant drugs., The coagulation pathway is a cascade of enzymatic conversions, each activating the next enzyme (factor) in the sequence
Antithrombotic Drugs: Pharmacology and Implications for Dental Practice. Daniel E. Becker. Anesth Prog. 2013 Summer;60(2):72-80. PMC3683884, F3

The coagulation pathway and target sites for anticoagulant drugs., The coagulation pathway is a cascade of enzymatic conversions, each activating the next enzyme (factor) in the sequence. The final enzyme in this pathway is thrombin (factor IIa), which catalyzes the conversion of fibrinogen to fibrin strands. Warfarin acts by inhibiting synthesis of factors in the liver. In contrast, heparin acts to inhibit factors that have become activated within the bloodstream. Thrombin can be activated by either of 2 pathways. The intrinsic pathway is initiated within the bloodstream by platelet thromboplastin. Heparin influences this pathway by inhibiting factors XIIa, XIa, and IXa, which requires its activity to be monitored using the activated partial thromboplastin time. The extrinsic pathway functions outside the bloodstream, initiated by tissue thromboplastin. This pathway is influenced most by warfarin because it inhibits hepatic synthesis of factor VII, the most essential factor in the extrinsic pathway. Therefore the anticoagulant activity of warfarin must be monitored using the prothrombin time (PT), which is now standardized as the international normalized ratio (INR). Newer agents, commencing with the low-molecular-weight heparins, have greater specificity for inhibiting only factors Xa or IIa (thrombin) within the common pathway and therapeutic monitoring is not required.
